Possible Homo sapiens genes, matched automatically to the figure's text: TNFSF13B, TNFSF13, ANP32B, TNFRSF13C, TNFRSF17, TNFRSF13B, TFF1, NFKB1, ELK1, KCNH4, KCNH8, MAPK8, MAPK9, MAPK10, CRK, MAPK14, MAPK1, AIMP2, GRAP2, AHSA1, POLDIP2, MAPK11, MAPK12, MAPK13

Caption: Significance of BCMA signaling pathway in plasma cells: BAFF and APRIL are two natural ligands for BCMA. APRIL can bind with both TACI and BCMA and has a higher binding affinity with BCMA than BAFF. BAFF is a ligand for BAFF-R and can also bind with BCMA. The binding of APRIL and BAFF with BCMA results in the activation of different pathways in MM cells, like AKT, P38, NF-kβ, and JNK. γ-secretase can cleave the BCMA membrane and release sBCMA, which can also bind with BAFF and APRIL
Paper: CAR-T-Cell Therapy in Multiple Myeloma: B-Cell Maturation Antigen (BCMA) and Beyond. Abhinava K. Mishra, et al. Vaccines (Basel). 2023 Nov;11(11). PMC10674477, F2
Pathway figure: Significance of BCMA signaling pathway in plasma cells: BAFF and APRIL are two natural ligands for BCMA
